EC 6.2.1.B15: E1 SAMP-activating enzyme (BRENDA)
Reaction: ATP + [SAMP1]-Gly-Gly + [UbaA]-L-cysteine = AMP + diphosphate + N6-[[SAMP1]-Gly-Gly]-[[UbaA]-L-cysteine]
Class: Ligases > Forming carbon-sulfur bonds > Acid-thiol ligases
Synonyms: HVO_0558, UbaA